Pathway figure: Membrane VEGF receptors expressed by astroglial tumour cells
Paper: Vascular endothelial growth factor in astroglioma stem cell biology and response to therapy. Petra Knizetova, et al. J Cell Mol Med. 2008 Jan;12(1):111-125. PMC3823475, F2
Candidate Homo sapiens genes, from OCR of the figure and alias matching: PIGF, GC, KDR

Caption: Schematic representation of membrane VEGF receptors expressed by astroglial tumour cells. Known receptor types are indicated and identified ligands/ligand isoforms are listed directly in the figure above. Cell membrane (GC membrane) receptors of the VEGF tyrosine kinase receptor family consist of seven Ig-like domains, transmembrane region and an intracellular tyrosine kinase binding domain interrupted by a kinase-insert sequence. The aberrant sFlt-1 receptor form lacking one Ig-like domain as a result of VEGFR1 truncation is also shown. The neuropilin receptor acts as a co-receptor for VEGFR2, enhancing binding and biological activity of VEGF165. Ligand binding through electrostatic interactions with specific sequences of sulphation within the HS chains leads to receptor dimerization and tyrosine domain phosphorylation, thereby activating the corresponding signalling pathway.
